Organism: Homo sapiens
Source: HPMR, functional category of intercellular communication
Parent category: receptor

Members (5):
- GUCY2C, GUCY2F, NPR1, NPR2, NPR3

Category: guanylyl cyclase